Estradiol (part 14 of 36)
Homo sapiens, Comparative Toxicogenomics Database, MeSH D004958

- [Fulvestrant binds to and results in decreased activity of ESR1 protein] inhibits the reaction [Estradiol results in increased activity of ESR1 protein] (PMID 22613215)
- Fulvestrant inhibits the reaction [benz(a)anthracene promotes the reaction [Estradiol results in increased activity of ESR1 protein]] (PMID 12441364)
- Fulvestrant inhibits the reaction [Benzo(a)pyrene promotes the reaction [Estradiol results in increased activity of ESR1 protein]] (PMID 12441364)
- Fulvestrant inhibits the reaction [Estradiol affects the localization of ESR1 protein] (PMID 27260121)
- Fulvestrant inhibits the reaction [Estradiol binds to and results in increased activity of ESR1 protein] (PMID 19496085)
- Fulvestrant inhibits the reaction [[Estradiol co-treated with ESR1 protein] results in increased expression of NOS3 mRNA] (PMID 14742696)
- Fulvestrant inhibits the reaction [Estradiol results in decreased expression of ESR1 mRNA] (PMID 15130599, 19620290, 20206645)
- Fulvestrant inhibits the reaction [Estradiol results in increased activity of ESR1 protein] (PMID 12441364, 15319301, 17716812)
- Fulvestrant inhibits the reaction [Estradiol results in increased expression of ESR1 mRNA] (PMID 16076840, 18973785, 23810794)
- Fulvestrant inhibits the reaction [Estradiol results in increased expression of ESR1 protein] (PMID 27163517, 28882636)
- Fulvestrant inhibits the reaction [Estradiol results in increased phosphorylation of ESR1 protein] (PMID 31614463)
- Fulvestrant inhibits the reaction [[fenarimol co-treated with Estradiol] results in increased activity of ESR1 protein] (PMID 26812056)
- Fulvestrant inhibits the reaction [fluoranthene promotes the reaction [Estradiol results in increased activity of ESR1 protein]] (PMID 12441364)
- Fulvestrant promotes the reaction [Estradiol results in decreased expression of ESR1 protein] (PMID 19879930)
- geldanamycin inhibits the reaction [Estradiol binds to ESR1 protein] (PMID 11448926)
- Genistein inhibits the reaction [Estradiol binds to ESR1 protein] (PMID 10964929, 11368622, 14579009)
- Genistein inhibits the reaction [Estradiol results in increased activity of ESR1 protein] (PMID 16434996)
- Genistein inhibits the reaction [Estradiol results in increased expression of ESR1 mRNA] (PMID 23933164)
- Genistein inhibits the reaction [Estradiol results in increased expression of ESR1 protein] (PMID 23933164)
- Genistein promotes the reaction [Estradiol results in increased activity of ESR1 protein] (PMID 16118406, 17716812)
- geraniol inhibits the reaction [Estradiol binds to ESR1 protein] (PMID 12495555)
- glyceollin inhibits the reaction [Estradiol binds to ESR1 protein] (PMID 19797619)
- glycitein inhibits the reaction [Estradiol binds to ESR1 protein] (PMID 14579009)
- GW 7604 analog inhibits the reaction [Estradiol results in increased activity of ESR1 protein] (PMID 17033922)
- GW 7604 inhibits the reaction [Estradiol results in increased activity of ESR1 protein] (PMID 17033922)
- hexabrominated diphenyl ether 153 inhibits the reaction [Estradiol results in increased activity of ESR1 protein] (PMID 19672399)
- Hexachlorocyclohexane inhibits the reaction [Estradiol binds to ESR1 protein] (PMID 14579009)
- Hexachlorophene inhibits the reaction [Estradiol binds to ESR1 protein] (PMID 15081572)
- hydroxyflutamide inhibits the reaction [[Dihydrotestosterone co-treated with Estradiol] results in decreased expression of ESR1 protein] (PMID 18275596)
- hyperoside inhibits the reaction [Estradiol results in increased activity of ESR1 protein] (PMID 22613215)
- [IGF1 protein co-treated with Estradiol] results in increased phosphorylation of ESR1 protein (PMID 17458902)
- IGF1R mutant form inhibits the reaction [Estradiol promotes the reaction [ESR1 protein binds to SHC1 protein]] (PMID 23094148)
- IGF1R mutant form inhibits the reaction [Estradiol results in increased phosphorylation of ESR1 protein] (PMID 23094148)
- indole-3-carbinol inhibits the reaction [Estradiol results in increased activity of ESR1 protein] (PMID 11110848, 16434996)
- (+)-JQ1 compound inhibits the reaction [Estradiol promotes the reaction [ESR1 protein binds to XBP1 promoter]] (PMID 25721606)
- kaempferol inhibits the reaction [Estradiol binds to ESR1 protein] (PMID 14579009)
- KRT18 protein promotes the reaction [Fulvestrant inhibits the reaction [Estradiol results in increased activity of ESR1 protein]] (PMID 20061804)
- KRT8 protein promotes the reaction [Fulvestrant inhibits the reaction [Estradiol results in increased activity of ESR1 protein]] (PMID 20061804)
- lead chloride inhibits the reaction [Estradiol binds to ESR1 protein] (PMID 12746304)
- lead chloride promotes the reaction [Estradiol results in decreased expression of ESR1 protein] (PMID 12746304)
- leptomycin B inhibits the reaction [Estradiol results in increased degradation of ESR1 protein] (PMID 15899841)
- Lithium Chloride inhibits the reaction [Estradiol results in increased expression of ESR1 mRNA] (PMID 16076840)
- Lithium Chloride inhibits the reaction [Estradiol results in increased phosphorylation of ESR1 protein] (PMID 16076840)
- Luteolin inhibits the reaction [Estradiol binds to ESR1 protein] (PMID 14579009)
- Lycopene inhibits the reaction [Estradiol results in increased activity of ESR1 protein] (PMID 17051425)
- Melatonin inhibits the reaction [Estradiol promotes the reaction [ESR1 protein binds to POU5F1 promoter]] (PMID 27551335)
- Melatonin inhibits the reaction [Estradiol promotes the reaction [ESR1 protein binds to TFF1 promoter]] (PMID 27551335)
- Melatonin inhibits the reaction [Estradiol results in increased activity of ESR1 protein] (PMID 15813899)
- Melatonin inhibits the reaction [Estradiol results in increased expression of ESR1 mRNA] (PMID 27551335)
- Melatonin inhibits the reaction [Estradiol results in increased expression of ESR1 protein] (PMID 27551335)
- Mercuric Chloride inhibits the reaction [Estradiol binds to ESR1 protein] (PMID 12746304)
- Metformin inhibits the reaction [Estradiol promotes the reaction [ESR1 protein binds to POU5F1 promoter]] (PMID 22132214)
- Methomyl inhibits the reaction [Estradiol results in increased activity of ESR1 protein] (PMID 9126867)
- methoxyacetic acid inhibits the reaction [Estradiol results in increased activity of ESR1 protein] (PMID 20049119)
- methoxyacetic acid promotes the reaction [Estradiol results in increased activity of ESR1 protein] (PMID 15103026, 18486176)
- Methoxychlor inhibits the reaction [Estradiol binds to ESR1 protein] (PMID 14579009, 9751507)
- Methoxychlor inhibits the reaction [Estradiol promotes the reaction [ESR1 protein binds to HOXA10 gene]] (PMID 15890768)
- methylselenic acid inhibits the reaction [Estradiol binds to ESR1 protein] (PMID 15833885)
- metoprine inhibits the reaction [Estradiol results in increased activity of ESR1 protein] (PMID 30818834)
- Mitotane inhibits the reaction [Estradiol binds to ESR1 protein] (PMID 14579009, 8930550)
- mono-(2-ethylhexyl)phthalate inhibits the reaction [Estradiol results in increased expression of ESR1 protein] (PMID 31771930)
- mono-benzyl phthalate promotes the reaction [Estradiol results in increased activity of ESR1 protein] (PMID 28571686)
- N-(2,3-dichloro-4-hydroxyphenyl)-1-methylcyclohexanecarboxamide inhibits the reaction [Estradiol results in increased activity of ESR1 protein] (PMID 26812056)
- naringenin inhibits the reaction [Estradiol results in decreased expression of ESR1 protein] (PMID 24586459)
- [NCOA1 protein binds to ESR1 protein] which results in increased susceptibility to Estradiol (PMID 20332105)
- NCOA2 protein promotes the reaction [Estradiol results in increased activity of ESR1 protein] (PMID 16328721)
- nickel chloride inhibits the reaction [Estradiol binds to ESR1 protein] (PMID 12746304)
- nonachlor inhibits the reaction [Estradiol binds to ESR1 protein] (PMID 14579009)
- nonylphenol analog inhibits the reaction [Estradiol binds to ESR1 protein] (PMID 19720131)
- nonylphenol analog inhibits the reaction [Estradiol results in increased activity of ESR1 protein] (PMID 29066353)
- nonylphenol inhibits the reaction [Estradiol binds to ESR1 protein] (PMID 14579009, 19720131)
- o,p'-DDT inhibits the reaction [Estradiol binds to ESR1 protein] (PMID 14579009, 8930550)
- o,p'-DDT promotes the reaction [Estradiol results in increased activity of ESR1 protein] (PMID 26812056)
- Ospemifene inhibits the reaction [Estradiol results in increased expression of ESR1 protein] (PMID 27163517)
- oxamyl inhibits the reaction [Estradiol results in increased activity of ESR1 protein] (PMID 9126867)
- Oxygen deficiency promotes the reaction [Estradiol results in decreased expression of ESR1 mRNA] (PMID 30851587)
- Oxygen deficiency promotes the reaction [Estradiol results in decreased expression of ESR1 protein] (PMID 30851587)
- Particulate Matter analog inhibits the reaction [Estradiol binds to ESR1 protein] (PMID 15253042)
- Pentachlorophenol inhibits the reaction [Estradiol binds to ESR1 protein] (PMID 15081572)
- perfluorobutanesulfonic acid binds to [ESR1 protein binds to Estradiol] (PMID 33111528)
- perfluorobutyric acid binds to [ESR1 protein binds to Estradiol] (PMID 33111528)
- perfluorohexanesulfonic acid binds to [ESR1 protein binds to Estradiol] (PMID 33111528)
- perfluorooctane sulfonic acid binds to [ESR1 protein binds to Estradiol] (PMID 33111528)
- perfluoropentanoic acid binds to [ESR1 protein binds to Estradiol] (PMID 33111528)
- Pertussis Toxin inhibits the reaction [Melatonin inhibits the reaction [Estradiol results in increased activity of ESR1 protein]] (PMID 15813899)
- phthalic acid analog inhibits the reaction [Estradiol binds to ESR1 protein] (PMID 14579009)
- Plant Extracts inhibits the reaction [Estradiol binds to ESR1 protein] (PMID 11368622, 16566672)
- Polybrominated Biphenyls metabolite inhibits the reaction [Estradiol results in increased activity of ESR1 protein] (PMID 19672399)
- Polychlorinated Biphenyls metabolite inhibits the reaction [Estradiol results in increased expression of ESR1 mRNA] (PMID 12377985)
- Polyphenols inhibits the reaction [Estradiol results in increased activity of ESR1 protein] (PMID 30077407)
- prochloraz inhibits the reaction [Estradiol results in decreased expression of ESR1 mRNA] (PMID 15261991)
- Propolis inhibits the reaction [Estradiol binds to ESR1 protein] (PMID 25786527)
- Propoxur inhibits the reaction [Estradiol results in increased activity of ESR1 protein] (PMID 9126867)
- pyridaben inhibits the reaction [Estradiol results in increased activity of ESR1 protein] (PMID 30818834)
- pyridate inhibits the reaction [Estradiol binds to ESR1 protein] (PMID 15253041)
- Quercetin inhibits the reaction [Estradiol results in increased activity of ESR1 protein] (PMID 22613215)
- quinoline inhibits the reaction [Estradiol binds to ESR1 protein] (PMID 30896932)
- Raloxifene Hydrochloride inhibits the reaction [Estradiol binds to ESR1 protein] (PMID 9751507)
- Raloxifene Hydrochloride inhibits the reaction [Estradiol results in increased expression of ESR1 protein] (PMID 27163517)
- Resveratrol inhibits the reaction [Estradiol binds to and results in increased activity of ESR1 protein] (PMID 11014220)
- Resveratrol inhibits the reaction [Estradiol binds to ESR1 protein] (PMID 9391166)
- Resveratrol inhibits the reaction [Estradiol results in increased expression of ESR1 mRNA] (PMID 23810794)
- Resveratrol inhibits the reaction [Estradiol results in increased expression of ESR1 protein] (PMID 23810794)
- Resveratrol promotes the reaction [Estradiol results in increased activity of ESR1 protein] (PMID 16118406, 17716812)
- Rotenone inhibits the reaction [Estradiol results in increased activity of ESR1 protein] (PMID 30818834)
- royal jelly inhibits the reaction [Estradiol binds to ESR1 protein] (PMID 15946813)
- RU 58668 inhibits the reaction [Estradiol results in increased activity of ESR1 protein] (PMID 20599613)
- Santowhite powder inhibits the reaction [Estradiol binds to ESR1 protein] (PMID 16231125)
- SB 203580 promotes the reaction [Estradiol results in increased degradation of ESR1 protein] (PMID 24586459)
- Simazine inhibits the reaction [Estradiol binds to and results in increased activity of ESR1 protein] (PMID 8858116)
- sodium arsenite affects the reaction [Estradiol affects the expression of ESR1 mRNA] (PMID 28880708, 30664189)
- sodium arsenite affects the reaction [Estradiol affects the expression of ESR1 protein] (PMID 28880708)
- ST 1481 inhibits the reaction [Estradiol results in increased activity of ESR1 protein] (PMID 30818834)
- stannous chloride inhibits the reaction [Estradiol binds to ESR1 protein] (PMID 12746304)
- [Tamoxifen co-treated with Estradiol] results in decreased expression of ESR1 mRNA (PMID 19434490)
- Tamoxifen inhibits the reaction [Estradiol binds to and results in increased activity of ESR1 protein] (PMID 12676605, 29162470)
- Tamoxifen inhibits the reaction [Estradiol binds to ESR1 protein] (PMID 12127041)
- Tamoxifen inhibits the reaction [Estradiol promotes the reaction [ESR1 protein binds to ESR1 protein]] (PMID 15713566)
- Tamoxifen inhibits the reaction [Estradiol promotes the reaction [[ESR1 protein binds to FOXM1 promoter] which results in increased expression of FOXM1 mRNA]] (PMID 20208560)
- Tamoxifen inhibits the reaction [Estradiol results in decreased expression of ESR1 mRNA] (PMID 19942988)
- Tamoxifen inhibits the reaction [Estradiol results in increased activity of ESR1 protein] (PMID 16328721, 17716812, 19672399)
- Tamoxifen inhibits the reaction [Estradiol results in increased expression of ESR1 mRNA] (PMID 12377985)
- Tamoxifen inhibits the reaction [Estradiol results in increased expression of ESR1 protein] (PMID 27163517, 38133387)
- Tamoxifen promotes the reaction [Estradiol results in increased activity of ESR1 protein mutant form] (PMID 16328721)
- TBX21 protein inhibits the reaction [Estradiol promotes the reaction [ESR1 protein binds to GREB1 enhancer]] (PMID 20068169)
- TBX21 protein inhibits the reaction [Estradiol promotes the reaction [ESR1 protein binds to XBP1 enhancer]] (PMID 20068169)
- [Testosterone co-treated with Estradiol co-treated with Corticosterone] promotes the reaction [ESR1 protein binds to TRAF6 protein] (PMID 29625166)
- Tetrachlorodibenzodioxin inhibits the reaction [Estradiol binds to ESR1 protein] (PMID 12021401)
- Tetrachlorodibenzodioxin inhibits the reaction [Estradiol promotes the reaction [ESR1 protein binds to SP1 protein]] (PMID 16675542)
- Tetrachlorodibenzodioxin inhibits the reaction [Estradiol results in decreased expression of ESR1 protein] (PMID 19416221)
- Tetrachlorodibenzodioxin promotes the reaction [Estradiol results in decreased expression of ESR1 protein] (PMID 24299737, 32986415)
- Tetrachlorodibenzodioxin promotes the reaction [Estradiol results in increased degradation of ESR1 protein] (PMID 10922479)
- TGFB3 protein inhibits the reaction [Estradiol results in increased expression of ESR1 mRNA] (PMID 26224478)
- Topotecan inhibits the reaction [Estradiol results in increased activity of ESR1 protein] (PMID 30818834)
- [Toxaphene co-treated with Chlordan] inhibits the reaction [Estradiol binds to ESR1 protein] (PMID 9168004)
- [Toxaphene co-treated with Dieldrin co-treated with Chlordan] inhibits the reaction [Estradiol binds to ESR1 protein] (PMID 9168004)
- Toxaphene inhibits the reaction [Estradiol binds to ESR1 protein] (PMID 14579009)
- tri-(2-ethylhexyl)trimellitate promotes the reaction [Estradiol results in increased activity of ESR1 protein] (PMID 16756374)
- trichostatin A promotes the reaction [Estradiol results in decreased expression of ESR1 mRNA] (PMID 22476901)
- triclocarban analog promotes the reaction [Estradiol results in increased activity of ESR1 protein] (PMID 18795164)
- triclocarban promotes the reaction [Estradiol results in increased activity of ESR1 protein] (PMID 18795164)
- Triclosan inhibits the reaction [Estradiol binds to ESR1 protein] (PMID 17992702)
- Triclosan inhibits the reaction [Estradiol results in increased activity of ESR1 protein] (PMID 18795164)
- trifloxystrobin inhibits the reaction [Estradiol results in increased activity of ESR1 protein] (PMID 30818834)
- U 0126 inhibits the reaction [Estradiol results in increased phosphorylation of ESR1 protein] (PMID 31614463)
- Valproic Acid metabolite promotes the reaction [Estradiol results in increased activity of ESR1 protein] (PMID 23892311)
- Valproic Acid promotes the reaction [Estradiol results in increased activity of ESR1 protein] (PMID 23892311)
- Vanadates inhibits the reaction [Estradiol binds to ESR1 protein] (PMID 12746304)
- Vanadates promotes the reaction [Estradiol results in decreased expression of ESR1 protein] (PMID 12746304)
- Vehicle Emissions analog inhibits the reaction [Estradiol binds to ESR1 protein] (PMID 15253042)
- vinclozolin inhibits the reaction [Estradiol binds to ESR1 protein] (PMID 14579009)
- Vitamin K 3 inhibits the reaction [Estradiol binds to ESR1 protein] (PMID 15081572)
- Vorinostat inhibits the reaction [Estradiol results in increased activity of ESR1 protein] (PMID 30818834)
- Water Pollutants, Chemical inhibits the reaction [Estradiol results in increased activity of ESR1] (PMID 19950219)
- xanthohumol promotes the reaction [Estradiol results in decreased expression of ESR1 protein] (PMID 32986415)
- ZNF366 protein inhibits the reaction [Estradiol results in increased activity of ESR1 protein] (PMID 20008677)
- 1,1-bis(4-hydroxyphenyl)-2,2-dichloroethylene inhibits the reaction [Estradiol results in increased expression of ESR2 mRNA] (PMID 34499926)
- 1-hydroxypyrene inhibits the reaction [ESR2 protein binds to Estradiol] (PMID 22989670)
- 1-naphthol inhibits the reaction [ESR2 protein binds to Estradiol] (PMID 22989670)
- 2,2',4,4',5-brominated diphenyl ether inhibits the reaction [Estradiol results in increased activity of ESR2 protein] (PMID 19672399)
- 2,2-bis(4-hydroxyphenyl)-1,1,1-trichloroethane inhibits the reaction [Estradiol results in increased expression of ESR2 mRNA] (PMID 34499926)
- 22-hydroxycholesterol inhibits the reaction [Estradiol results in increased activity of ESR2 protein] (PMID 17873880)
- 2',3',4',5'-tetrachloro-4-biphenylol inhibits the reaction [Estradiol binds to ESR2 protein] (PMID 10964929)
- 24-hydroxycholesterol inhibits the reaction [Estradiol results in increased activity of ESR2 protein] (PMID 17873880)
- 25-hydroxycholesterol inhibits the reaction [Estradiol results in increased activity of ESR2 protein] (PMID 17873880)
- 27-hydroxycholesterol inhibits the reaction [Estradiol results in increased activity of ESR2 protein] (PMID 17873880)
- [4-(2-phenyl-5,7-bis(trifluoromethyl)pyrazolo(1,5-a)pyrimidin-3-yl)phenol results in decreased activity of ESR2 protein] inhibits the reaction [Estradiol results in increased activity of ESR2 protein] (PMID 22613215)
- 4,4'-bisphenol F inhibits the reaction [Estradiol binds to ESR2 protein] (PMID 31195007)
- 4-methyl-2,4-bis(4-hydroxyphenyl)pent-1-ene affects the reaction [Estradiol binds to ESR2 protein] (PMID 23056236)
- 4-tert-octylphenol inhibits the reaction [Estradiol binds to ESR2 protein] (PMID 10964929)
- 5,11-diethyl-5,6,11,12-tetrahydrochrysene-2,8-diol inhibits the reaction [[Estradiol co-treated with ESR2] results in increased expression of NOS2 mRNA] (PMID 11583108)
- 5,11-diethyl-5,6,11,12-tetrahydrochrysene-2,8-diol inhibits the reaction [[Estradiol co-treated with ESR2] results in increased expression of NOS3 mRNA] (PMID 11583108)
- 9-phenanthrol inhibits the reaction [ESR2 protein binds to Estradiol] (PMID 22989670)
- Acriflavine inhibits the reaction [Estradiol results in increased activity of ESR2 protein] (PMID 30818834)
- afimoxifene inhibits the reaction [Estradiol binds to ESR2 protein] (PMID 9751507)
- afimoxifene inhibits the reaction [Estradiol results in increased activity of ESR2 protein] (PMID 28248286)
- afimoxifene inhibits the reaction [methoxyacetic acid promotes the reaction [Estradiol results in increased activity of ESR2 protein]] (PMID 15103026)
- [(all-E) phytoene co-treated with phytofluene] inhibits the reaction [Estradiol results in increased activity of ESR2 protein] (PMID 17051425)
- [[aluminum chlorhydrate results in increased abundance of Aluminum] co-treated with [Tretinoin co-treated with Estradiol]] affects the localization of ESR2 protein (PMID 31945389)
- angelicae sinensis extract inhibits the reaction [Estradiol binds to ESR2 protein] (PMID 11368622)
- Apigenin inhibits the reaction [Estradiol binds to ESR2 protein] (PMID 9751507)
- benzyl benzoate inhibits the reaction [Estradiol binds to ESR2 protein] (PMID 19338011)
- benzyloxycarbonylleucyl-leucyl-leucine aldehyde promotes the reaction [Estradiol results in increased expression of ESR2 mRNA] (PMID 15207704)
- benzyl salicylate inhibits the reaction [Estradiol binds to ESR2 protein] (PMID 19338011)
- beta Carotene inhibits the reaction [Estradiol results in increased activity of ESR2 protein] (PMID 17051425)
- biochanin A inhibits the reaction [Estradiol binds to ESR2 protein] (PMID 16566672)
- bisphenol A analog inhibits the reaction [Estradiol binds to and results in increased activity of ESR2 protein] (PMID 20427257)
- bisphenol A analog inhibits the reaction [Estradiol results in increased activity of ESR2 protein] (PMID 30582956)
- bisphenol AF inhibits the reaction [Estradiol binds to ESR2 protein] (PMID 31195007)
- bisphenol AF inhibits the reaction [Estradiol results in increased activity of ESR2 protein] (PMID 30582956)
- bisphenol AF inhibits the reaction [Estradiol results in increased expression of ESR2 mRNA] (PMID 34499926)
- bisphenol A inhibits the reaction [Estradiol binds to ESR2 protein] (PMID 10964929, 11258963, 31195007)
- bisphenol A inhibits the reaction [Estradiol results in increased expression of ESR2 protein] (PMID 20836126)
- bisphenol B inhibits the reaction [Estradiol binds to ESR2 protein] (PMID 31195007)
- bisphenol B inhibits the reaction [Estradiol results in increased expression of ESR2 mRNA] (PMID 34499926)
- bisphenol Z inhibits the reaction [Estradiol binds to ESR2 protein] (PMID 31195007)
- Bortezomib inhibits the reaction [Estradiol results in increased activity of ESR2 protein] (PMID 30818834)
- Butylated Hydroxyanisole inhibits the reaction [Estradiol binds to ESR2 protein] (PMID 12822488)
- butylbenzyl phthalate inhibits the reaction [Estradiol results in increased activity of ESR2 protein] (PMID 28571686)
- Butyric Acid promotes the reaction [Estradiol results in increased activity of ESR2 protein] (PMID 15103026)
- carfilzomib inhibits the reaction [Estradiol results in increased activity of ESR2 protein] (PMID 30818834)
- Chlordecone inhibits the reaction [Estradiol binds to ESR2 protein] (PMID 9751507)
- citral inhibits the reaction [Estradiol binds to ESR2 protein] (PMID 12495555)
- Coumestrol inhibits the reaction [Estradiol binds to ESR2 protein] (PMID 16566672, 9751507)
- Cycloheximide promotes the reaction [Estradiol results in increased expression of ESR2 mRNA] (PMID 15207704)
- daidzein inhibits the reaction [Estradiol binds to ESR2 protein] (PMID 16566672)
- daidzein promotes the reaction [Estradiol results in increased activity of ESR2 protein] (PMID 16118406)
- Dibutyl Phthalate inhibits the reaction [Estradiol results in increased activity of ESR2 protein] (PMID 28571686)
- dicyclohexyl phthalate inhibits the reaction [Estradiol results in increased activity of ESR2 protein] (PMID 28571686, 28717100)
- Dieldrin promotes the reaction [Estradiol results in increased expression of ESR2 mRNA] (PMID 15261991)
- Diethylhexyl Phthalate inhibits the reaction [Estradiol results in increased activity of ESR2 protein] (PMID 28571686)
- Diethylstilbestrol inhibits the reaction [Estradiol binds to ESR2 protein] (PMID 10964929, 9751507)
- diisobutyl phthalate inhibits the reaction [Estradiol results in increased activity of ESR2 protein] (PMID 28571686)
- diisononyl 1,2-cyclohexanedicarboxylic acid inhibits the reaction [Estradiol results in increased activity of ESR2 protein] (PMID 29421333)
- diisononyl 1,2-cyclohexanedicarboxylic acid metabolite inhibits the reaction [Estradiol results in increased activity of ESR2 protein] (PMID 29421333)
- di-n-hexyl phthalate inhibits the reaction [Estradiol results in increased activity of ESR2 protein] (PMID 28571686)
- di-n-octyl phthalate inhibits the reaction [Estradiol results in increased activity of ESR2 protein] (PMID 28571686)
- di-n-pentyl phthalate inhibits the reaction [Estradiol results in increased activity of ESR2 protein] (PMID 28571686)
- Endosulfan promotes the reaction [Estradiol results in increased expression of ESR2 mRNA] (PMID 15261991)
- ESR2 affects the reaction [Estradiol results in increased expression of KRT19 mRNA] (PMID 20160136)
- ESR2 protein affects the reaction [Estradiol promotes the reaction [NCOA1 protein binds to NKD1 gene]] (PMID 17962382)
- ESR2 protein affects the reaction [Estradiol promotes the reaction [NCOA2 protein binds to NKD1 gene]] (PMID 17962382)
- ESR2 protein affects the reaction [Estradiol promotes the reaction [NCOA2 protein binds to TMEM121B gene]] (PMID 17962382)
- ESR2 protein affects the reaction [Estradiol results in decreased expression of FGFR2 mRNA] (PMID 14699072)
- ESR2 protein affects the reaction [Estradiol results in decreased expression of PTPRO mRNA] (PMID 19095770)
- ESR2 protein affects the reaction [Estradiol results in increased expression of IL24 mRNA] (PMID 14699072)
- ESR2 protein affects the reaction [Estradiol results in increased expression of KLK3 mRNA] (PMID 17131305)
- ESR2 protein affects the reaction [Estradiol results in increased expression of KRT19 mRNA] (PMID 14699072)
- ESR2 protein affects the reaction [Estradiol results in increased expression of MMP12 mRNA] (PMID 14699072)
- ESR2 protein affects the reaction [Estradiol results in increased expression of NKX3-1 mRNA] (PMID 17131305)
- ESR2 protein affects the reaction [Estradiol results in increased expression of PDCD4 mRNA] (PMID 19264808)
- ESR2 protein affects the reaction [Estradiol results in increased expression of RLN2 mRNA] (PMID 14699072)
- ESR2 protein affects the reaction [Estradiol results in increased expression of SMOX mRNA] (PMID 14699072)
- ESR2 protein affects the reaction [Estradiol results in increased expression of TANK mRNA] (PMID 14699072)
- ESR2 protein affects the susceptibility to Estradiol (PMID 17275032)
- ESR2 protein binds to Estradiol (PMID 22989670)
- ESR2 protein promotes the reaction [Estradiol results in decreased abundance of Reactive Oxygen Species] (PMID 20463317)
- ESR2 protein promotes the reaction [Estradiol results in decreased expression of ITPR1 mRNA] (PMID 19426747)
- ESR2 protein promotes the reaction [Estradiol results in increased phosphorylation of MAPK1 protein] (PMID 20372779)
- ESR2 protein promotes the reaction [Estradiol results in increased phosphorylation of MAPK3 protein] (PMID 20372779)
- ESR2 protein results in increased susceptibility to Estradiol (PMID 21732360)
- [ESR2 protein results in increased susceptibility to Estradiol] which results in increased cleavage of PARP1 protein (PMID 21732360)
- [ESR2 protein results in increased susceptibility to Estradiol] which results in increased expression of PTEN protein (PMID 21732360)
- Estradiol affects the reaction [daidzein metabolite affects the activity of ESR2 protein] (PMID 16965913)
- Estradiol affects the reaction [Equol affects the activity of ESR2 protein] (PMID 16965913)
- Estradiol affects the reaction [kaempferol results in increased activity of ESR2 protein] (PMID 16118406)
- Estradiol affects the reaction [O-desmethylangolensin affects the activity of ESR2 protein] (PMID 16965913)
- Estradiol affects the reaction [Quercetin results in increased activity of ESR2 protein] (PMID 16118406)
- Estradiol affects the reaction [tetrahydrodaidzein affects the activity of ESR2 protein] (PMID 16965913)
- Estradiol binds to and affects the folding of and results in increased activity of ESR2 protein (PMID 17872378)
- Estradiol binds to and results in increased activity of ESR2 protein (PMID 14709801, 15937998, 16079615)
- [Estradiol binds to ESR2 protein] promotes the reaction [NCOA2 protein binds to HAVCR2 promoter] (PMID 20404318)
- [Estradiol binds to ESR2 protein] which affects the folding of ESR2 protein (PMID 16216903)
- [Estradiol binds to ESR2 protein] which binds to NCOA2 protein (PMID 15123288)
- [Estradiol binds to ESR2 protein] which results in decreased expression of FGF2 mRNA (PMID 20404318)
- [Estradiol binds to ESR2 protein] which results in decreased expression of IGSF9 mRNA (PMID 20404318)
- [Estradiol binds to ESR2 protein] which results in decreased expression of KLF6 mRNA (PMID 20404318)
- [Estradiol binds to ESR2 protein] which results in decreased expression of MYC mRNA (PMID 20404318)
- [Estradiol binds to ESR2 protein] which results in decreased expression of PKP2 mRNA (PMID 20404318)
- [Estradiol binds to ESR2 protein] which results in decreased expression of PLAU mRNA (PMID 20404318)
- [Estradiol binds to ESR2 protein] which results in decreased expression of PLEKHF1 mRNA (PMID 20404318)
- [Estradiol binds to ESR2 protein] which results in decreased expression of TGFB2 mRNA (PMID 20404318)
- [Estradiol binds to ESR2 protein] which results in decreased expression of TNFRSF21 mRNA (PMID 20404318)
- [Estradiol binds to ESR2 protein] which results in decreased expression of TRIB1 mRNA (PMID 20404318)
